Pathway figure: Grainyhead-like factor Get1/Grhl3 regulates formation of the epidermal leading edge during eyelid closure
Paper: Grainyhead-like factor Get1/Grhl3 regulates formation of the epidermal leading edge during eyelid closure. Zhengquan Yu, et al. Dev Biol. ;319(1):56-67. PMC2494567, Fig. 10
Text mining of the figure suggests these Homo sapiens genes: GET1, TGFA, EGFR

Caption: A schematic representation of the distinct roles of Get1 in eyelid development. Get1 plays an early role in formation and migration of the leading edge keratinocyte sheet (left panel), and a later role in the formation of the epidermal barrier after eyelid closure (right panel). During leading edge formation, Get1 activates F-actin polymerization through the TGFα/EGFR/ERK signaling pathway. F-actin fibers further regulate cell shape change and filopodia formation to promote keratinocyte migration and eyelid closure. Get1 promotes skin barrier formation by directly or indirectly regulating genes encoding structural proteins and crosslinking enzymes, adhesion molecules, and lipid metabolizing enzymes (; ). SC, cornified layer; SG, granular layer; SB, basal layer; Conj, Conjunctiva.
